N-Glycan biosynthesis

Organism: Cryptosporidium hominis TU502
Source: Library of Apicomplexan Metabolic Pathways (LAMP)

Enzymes:
- Dolichyl-phosphate beta-glucosyltransferase (ALG5); EC Number: 2.4.1.117; Gene id: Chro.50118
- Dolichyl-diphosphooligosaccharide-protein glycotransferase (STT); EC Number: 2.4.1.119; Gene id: Chro.20179
- Dolichyl-diphosphooligosaccharide-protein glycotransferase (STT); EC Number: 2.4.1.119; Gene id: Chro.60239
- Mannosyltransferase (ALG3/9/12); EC Number: 2.4.1.130 (Entry transferred to 2.4.1.258, 2.4.1.259, 2.4.1.260 & 2.4.1.261); Gene id: Chro.30406
- alpha-1,2-mannosyltransferase (ALG11); EC Number: 2.4.1.131; Gene id: Chro.40340
- Mannosyltransferase (ALG2); EC Number: 2.4.1.132; 2.4.1.257; Gene id: Chro.10033
- N-acetylglucosaminyldiphospho dolichol N-acetylglucosaminyltransferase (ALG14); EC Number: 2.4.1.141; Gene id: Missing in annotation
- Chitobiosyldiphosphodolichol beta-mannosyltransferase (ALG1); EC Number: 2.4.1.142; Gene id: Chro.70211
- Dol-P-Glc:Glc1-Man9-GlcNAc2-PP -Dol alpha-1,3-glucosyltransferase (ALG8); EC Number: 2.4.1.265; Gene id: Chro.10240
- Dol-P-Glc:Man9-GlcNAc2-PP-Dol alpha-1,3-glucosyltransferase (ALG6); EC Number: 2.4.1.267; Gene id: Chro.40356
- Dolichyl-phosphate beta-D-mannosyltransferase (DPM1); EC Number: 2.4.1.83; Gene id: Chro.50175
- Farnesyltransferase; EC Number: 2.5.1.29; Gene id: Chro.10227
- Dolichol kinase; EC Number: 2.7.1.108; Gene id: Chro.20170
- UDP-N-acetylglucosamine-dolichyl-phosphate N-acetylglucosaminephospho transferase (ALG7); EC Number: 2.7.8.15; Gene id: Chro.50156
- Glucan 1,3-alpha-glucosidase (GANAB); EC Number: 3.2.1.84; Gene id: Chro.30190
- Glucan 1,3-alpha-glucosidase (GANAB); EC Number: 3.2.1.84; Gene id: Chro.80167
- Dolichyldiphosphatase; EC Number: 3.6.1.43; Gene id: Chro.80594

The term ‘Glycan’ refers to oligosaccharides or polysaccharides. They also refer to glycoconjugates such as glycolipids and glycoproteins. Two different types of glycans attached to proteins are N-glycans and O-glycans. N-glycans, more precisely N-linked glycans are attached to the Asp residue of the tripeptide sequence of Asp-X-Ser/Thr (X is any amino acid except Pro) of proteins. In most eukaryotes, the N-glycan anchors are derived from a 14-sugar oligosaccharide containing 9 mannose, 3 glucose and 2 N-acetylglucosamine molecules. This process begins with the addition of 2 N-acetylglucosamine to dolichyl-phosphate in the cytoplasmic side of endoplasmic reticulum membrane. After the addition of 2 N-acetylglucosamine and 5 mannose residues, the remaining process continues in the internal side of ER. Then the enzyme oligosaccharide-protein glycosyltransferase links this glycan anchor to the above mentioned Asp residue of polypeptides in the lumen of ER. The glycan anchor can then be processed (by trimming and extension of sugar residues) to produce various types of N-glycans. This process takes place in golgi apparatus. The main processing includes removal of glucose and mannose residues and addition of N-acetylglucosamine, N-acetylneuraminic acid and fucose residues. The attachment of the glycan anchors is important for the proper folding of many proteins.
Of the enzymes required for the incorporation of 9 mannose, 2 N-acetylglucosamine and 3 glucose residues, the enzymes for the incorporation of second N-acetylglucosamine and third glucose residues are missing in Cryptosporidium parvum and Cryptosporidium hominis, whereas the enzymes for the incorporation of all three glucose residues and the second N-acetylglucosamine residues are missing in Cryptosporidium muris genome. The comparison to the N-glycan biosynthesis pathway of Toxoplasma gondii showed that the last two enzymes in T. gondii pathway catalysing the removal of 4 mannose residues and the addition of third N-acetylglucosamine residue are absent in Cryptosporidium species.

Sources and fates of metabolites:
- substrate Dolichol, from Host
- substrate Farnesyl-PP, from Terpenoid metabolism
- substrate Isopentenyl-PP, from Host
- substrate UDP-Glucose, from Starch metabolism
- product Glucose, used in Glycolysis, Starch metabolism
- substrate UDP-N-acetyl-glucosamine, from Aminosugars metabolism
- substrate GDP-D-mannose, from Mannose and fructose metabolism
